Organism: Rattus norvegicus
Source: CORUM
Purification: cosedimentation
Reference: PMID 15234968

Subunits (2):
- Suclg1 (succinate-CoA ligase GDP/ADP-forming subunit alpha): Succinate--CoA ligase [ADP/GDP-forming] subunit alpha, mitochondrial
- Suclg2 (succinate-CoA ligase GDP-forming subunit beta): Succinate-CoA ligase subunit beta

Complex: Succinyl-CoA synthetase, ADP-forming
Synonyms: succinyl-CoA ligase
Functions: purine nucleotide metabolic process; purine nucleobase metabolic process; protein binding; ATP binding; mitochondrion
Disease: A deletion in SUCLG1, a gene that encodes the alpha subunit of the Krebs-cycle enzyme succinate-coenzyme A ligase (SUCL) causes fatal infantile lactic acidosis(PMID:17668387).
